Transcription factor: Foxn1 (forkhead box N1)
Species: Mus musculus
Database: TRRUST v2
Content: regulatory links found by sentence-based text mining and checked by hand

Activated targets (1):
- Notch1 (notch 1): PMID 19103190

Repressed targets (1):
- Dsg4 (desmoglein 4): PMID 19683850
